mir21-2 (ZFIN:ZDB-MIRNAG-081209-2)
GO-CAM causal activity model. Organism: Danio rerio.

Annotated activities:
- dre-mir-21-2 acts causally upstream of or within miRNA-mediated post-transcriptional gene silencing [mutant phenotype: PMID 23578931]
- dre-mir-21-2 acts causally upstream of or within miRNA-mediated gene silencing by inhibition of translation [mutant phenotype: PMID 28642470]
- dre-mir-21-2 acts causally upstream of or within response to vitamin D [direct assay: PMID 24650217]
- dre-mir-21-2 acts causally upstream of or within atrioventricular valve development [mutant phenotype: PMID 23578931]